MNXR196806: reaction in the MetaNetX namespace

Reaction: D-glucose + ginsenoside F2 + L-arabinofuranose = (20S)-ginsenoside Rc + 2 H2O
Mass and charge balanced.
Compounds:
- D-glucose (MNXM1364061; chebi:4167), C6H12O6, charge 0, SMILES OC[C@H]1OC(O)[C@H](O)[C@@H](O)[C@@H]1O
- ginsenoside F2 (MNXM1371025; seedM:cpd23237), C42H72O13, charge 0, SMILES CC(C)=CCCC(C)(O[C@@H]1O[C@H](CO)[C@@H](O)[C@H](O)[C@H]1O)[C@H]1CC[C@]2(C)[C@@H]1[C@H](O)C[C@H]1[C@@]3(C)CC[C@H](O[C@@H]4O[C@H](CO)[C@@H](O)[C@H](O)[C@H]4O)C(C)(C)[C@@H]3CC[C@]12C
- L-arabinofuranose (MNXM730692; chebi:6178), C5H10O5, charge 0, SMILES OC[C@@H]1OC(O)[C@H](O)[C@H]1O
- (20S)-ginsenoside Rc (MNXM731886; chebi:77154), C53H90O22, charge 0, SMILES CC(C)=CCC[C@](C)(O[C@@H]1O[C@H](CO[C@@H]2O[C@@H](CO)[C@H](O)[C@H]2O)[C@@H](O)[C@H](O)[C@H]1O)[C@H]1CC[C@]2(C)[C@@H]1[C@H](O)C[C@@H]1[C@@]3(C)CC[C@H](O[C@@H]4O[C@H](CO)[C@@H](O)[C@H](O)[C@H]4O[C@@H]4O[C@H](CO)[C@@H](O)[C@H](O)[C@H]4O)C(C)(C)[C@@H]3CC[C@]12C
- H2O (WATER; mnx:WATER), H2O, charge 0, SMILES [H]O[H]

The same reaction in each source database:
- ModelSEED rxn44525: 2 H2O + ginsenoside Rc = D-Glucose + L-Arabinofuranose + ginsenoside F2
